A KEGG ortholog group

This ortholog is neudesin.
KEGG ortholog K25689
Symbol: NENF

Genes in model organisms
  Homo sapiens (human): NENF
